autophagy in immune cells in the tumour microenvironment
Autophagy in tumour immunity and therapy. Houjun Xia, et al. Nat Rev Cancer. ;21(5):281-297. PMC8087647, F3

a | In the tumour microenvironment (TME), T cells rely on autophagy to support their survival and differentiation. Basal levels of autophagy in naive T cells maintain their quiescence and protect them from mitochondria-derived reactive oxygen species (ROS)-induced apoptosis. High levels of lactate in tumours disrupt autophagy of naive T cells and impair the antitumour response in mouse models. High levels of potassium or low levels of nutrients in the TME constrain the nutrient uptake in effector T cells and cause functional caloric restriction, which induces autophagy through mTOR complex 1 (mTORC1) inhibition. Autophagy is critical for mitochondrial integrity, which determines effector T cell differentiation via metabolic reprogramming. High levels of arginase 2 (ARG2) expression in tumour-infiltrating regulatory T cells (Treg cells) may maintain their high level of autophagy. The loss of autophagy in Treg cells switches their metabolism from oxidative phosphorylation (OXPHOS) to glycolysis with active mTORC1 and MYC, which leads to FOXP3 instability. Increased apoptosis and defective function in autophagy-deficient Treg cells contribute to greater tumour resistance. b | Tumour-associated macrophages (TAMs) take advantage of lipidate microtubule-associated protein 1A/1B light chain 3 (LC3)-associated phagocytosis (LAP) to degrade apoptotic cancer cells. LAP deficiency in TAMs leads to the release of mitochondrial DNA from apoptotic cancer cells, which induces type I interferon response through the cGAS–stimulator of interferon genes (STING) pathway and antitumour activity. c | In ovarian cancer metastasis, TIM4+ TAMs are embryonically originated and locally sustained, whereas TIM4− TAMs are replenished from circulating monocytes. Relative to TIM4− TAMs, TIM4+ TAMs manifest high levels of oxidative phosphorylation and adapt mitophagy to alleviate oxidative stress. High levels of ARG1 in TIM4+ TAMs contribute to potent mitophagy activities via weakened mTORC1 activation due to low arginine levels resulting from ARG1-mediated metabolism. Furthermore, genetic deficiency of autophagy element FAK family interacting protein of 200 kDa (FIP200) results in TIM4+ TAM loss via ROS-mediated apoptosis, and elevated T cell immunity and tumour inhibition in vivo. ATG13, autophagy-related protein 13; BCL2, B cell lymphoma 2; MCT1, monocarboxylate transporter 1; TIM4, T cell immunoglobulin and mucin domain-containing molecule 4; ULK1, unc-51-like kinase 1.

Text mining of the figure suggests these Homo sapiens genes: TAM, ATG13, ULK1, BCL2, AGO2, ARG1, LAP, ATG101, ARG2, CIC, MYC, FOXP3
